lsrR regulon
Escherichia coli str. K-12 substr. MG1655, Abasy Atlas

Regulator gene: b1512, DNA-binding transcriptional repressor LsrR

Repressed targets (9):
- lsrA (b1513), AI-2 ABC transporter - ATP binding subunit: strong evidence
- lsrC (b1514), Autoinducer-2 ABC transporter - membrane subunit: strong evidence
- lsrB (b1516), Autoinducer-2 ABC transporter - periplasmic binding protein: strong evidence
- lsrD (b1515), Autoinducer-2 ABC transporter - membrane subunit: strong evidence
- lsrG (b1518), Autoinducer 2-degrading protein: strong evidence
- lsrF (b1517), predicted class I aldolase: strong evidence
- lsrK (b1511), autoinducer-2 kinase: strong evidence
- lsrR (b1512), LsrR: strong evidence
- tam (b1519), trans-aconitate 2-methyltransferase: strong evidence
